Relations of Homo sapiens MAT2A in Recon X, through Pathway Commons
Pathway Commons derived these pairs by rule from the database's reactions. Any PMIDs belong to those reactions, and may not test the pair.

MAT2A catalyses a step that follows the step catalysed by ACY1 [PMID 9518469]; BHMT [PMID 8798461, 9175157, 9281325, 10514445, 10644686, 12163696 and 1 more]; BHMT2 [PMID 9175157, 9281325, 10514445, 10644686, 12163696, 18230605]; HACD1 [PMID 8602861, 8661012, 10395894, 10721716, 15489334]; HACD2 [PMID 8602861, 8661012, 10395894, 10721716, 15489334]; MTR [PMID 2407589, 8968736, 8968737, 9013615, 9175157, 10514445 and 3 more]; SLC22A5 [PMID 10747860, 10891391, 10930503, 11325958]; SLC38A1 [PMID 10747860, 10891391, 10930503, 11325958]; SLC38A2 [PMID 10747860, 10891391, 10930503, 11325958]; SLC3A2 [PMID 11546643, 14770310, 18195088]; SLC43A1 [PMID 12930836, 14624363, 15659399]; SLC43A2 [PMID 12930836, 14624363, 15659399]; SLC6A14 [PMID 10747860, 10891391, 10930503, 11325958, 18195088]; SLC7A5 [PMID 14770309, 14770310]; SLC7A6 [PMID 11546643, 14770309, 14770310, 18195088]; SLC7A7 [PMID 11546643, 18195088].
MAT2A catalyses a step that precedes the step catalysed by ALDH1A3 [PMID 6884990, 12810727]; ALDH3A1 [PMID 6884990, 12810727]; ALDH3B1 [PMID 6884990, 12810727]; ALDH3B2 [PMID 6884990, 12810727]; AMD1 [PMID 2460457, 9175157, 10029540, 10514445, 10644686, 11583147 and 1 more]; ASMT [PMID 7989373, 8397829, 8574683, 9175157, 10514445, 10644686 and 2 more]; COMT [PMID 1847521, 6693904, 7057187, 7082642, 7703232, 8968737 and 10 more]; COMTD1 [PMID 7897657]; CYP27A1 [PMID 2403362]; GAMT [PMID 2001229, 8651275, 9175157, 10514445, 10644686, 12163696]; GNMT [PMID 9175157, 10514445, 10644686, 10843803, 11810299, 12163696 and 1 more]; HNMT [PMID 7943261, 8145732, 9175157, 10514445, 10644686, 11566133 and 2 more]; INMT [PMID 2897456, 3350800, 9175157, 10514445, 10552930, 10644686 and 1 more]; NNMT [PMID 8182091, 8575745, 9175157, 10514445, 10644686, 12163696 and 3 more]; PNMT [PMID 3372503, 9175157, 10514445, 10644686, 11900856, 12163696 and 1 more].
MAT2A controls consumption of L-methionine; selenomethionine.
MAT2A controls production of L-adenosylselenomethionine; S-adenosyl-L-methionine.
MAT2A is in a complex with MAT2B [PMID 14681455, 25075345].